Activation, PXR/SXR
Key event 245, AOP-Wiki

Level of organisation: Molecular
Cell type: eukaryotic cell
Component: process signaling (GO:0023052), object nuclear receptor subfamily 1 group I member 2 (PR:000011397), action increased
Downstream events: Inhibition, FoxA2; Up Regulation, CD36; Up Regulation, SCD-1

Part of:
- Percellome Toxicogenomics Approach for AOP Building: Case study on Pentachlorophenol (AOP 11, as molecular initiating event)
- NR1I2 (Pregnane X Receptor, PXR)  activation leading to hepatic steatosis (AOP 60, as molecular initiating event)